EC 3.2.1.141: 4-alpha-D-{(1->4)-alpha-D-glucano}trehalose trehalohydrolase (BRENDA) (part 1 of 3)
Reaction: maltotetraosyl trehalose + H2O = maltotetraose + trehalose
Class: Hydrolases > Glycosylases > Glycosidases, i.e. enzymes that hydrolyse O- and S-glycosyl compounds
Synonyms: malto-oligosyltrehalose trehalohydrolase, trehalosidase, maltooligosyltrehalose, maltooligosyltrehalose trehalohydrolase, maltooligosyltrehalose trehalosidase, trehalosidase, maltooligosyltrehalose (Rhizobium strain M-11 clone pBMTU1 gene treZ reduced), maltooligosyl trehalose trehalohydrolase (Rhizobium strain M-11 clone pMBTU1 gene treZ reduced), MTHase, 4-alpha-D-{(1->4)-alpha-D-glucano}trehalose trehalohydrolase, Maltooligosyl trehalose trehalohydrolase, glycosyltrehalose trehalohydrolase, BvMTH, TreZ, MTH, MhMTH, maltooligosyl trehalose tetrahydrolase, GTHase, StMTHase, ST0926, ST0927
BRENDA pathways: metabolism of disaccharids
MetaCyc pathways: trehalose biosynthesis V

Protein in Saccharolobus solfataricus: treZ (Q55088) (KM1) [Feese 2000]; treZ (P95867) (ATCC 35092) [Fang 2006]; treZ (P95867) (strain KM1 and ATCC 35092) [Fang 2008a]; ATCC 35092 [Fang 2008b]; treZ (Q55088) [Kato 1996, Kato 1999, Kobayashi 1996, Okazaki 2012]; studied in [Fu 2013]; treZ (Q55088) (i.e. Saccharolobus solfataricus) [Wu 2018]
Natural substrates and products in Saccharolobus solfataricus: MTHase catalyzes the release of trehalose by cleaving the alpha-1,4-glucosidic linkage next to the alpha-1,1-linked terminal disaccharide of maltooligosyltrehalose, D255, E286, and D380 are essential catalytic residues, while residues A259, Y328, F355, and R356 are related to enzyme selectivity, mutational analysis, overview [Fang 2008a]
Substrates and products in Saccharolobus solfataricus: maltoheptaose + H2O -> ? [Fang 2006, Fang 2008b]; maltohexaose + H2O -> ? (for glucose formation, maltohexaose exhibits the highest formation rate) [Fang 2006]; maltopentaose + H2O -> ? [Fang 2006, Fang 2008b]; maltopentaosyltrehalose + H2O -> maltopentaose + alpha,alpha'-trehalose (trehalose formation rate increases as the degree of polymerization value of the substrate increases. maltopentaosyl trehalose is the most preferred substrate for trehalose formation) [Fang 2006]; maltosyltrehalose + H2O -> maltose + alpha,alpha'-trehalose [Fang 2006]; maltotetraose + H2O -> ? [Fang 2006]; maltotetraosyltrehalose + H2O -> maltotetraose + alpha,alpha'-trehalose [Fang 2006, Fang 2008b]; maltotriosyltrehalose + H2O -> maltotriose + alpha,alpha'-trehalose [Fang 2006, Fang 2008b]; hydrolysis of G3T-G5T and G5-G7. Production of trehalose from starch together with isoamylase and maltooligosyltrehalose synthase, overview [Fang 2008a]; 4'-O-(1,4-alpha-D-glucosyl)n-alpha,alpha'-trehalose + H2O -> (1,4-alpha-D-glucosyl)n + alpha,alpha'-trehalose (with isoamylase and maltooligosyltrehalose synthase) [Fang 2008b]; maltohexaose + H2O -> ? [Fang 2008b]; maltooligosacccharide + H2O -> D-glucose [Fang 2008b]; maltooligosyltrehalose + H2O -> maltooligosaccharide + alpha,alpha'-trehalose (alpha-1,4-glucosidic and alpha-1,1-linked terminal dissaccharides of maltooligosyltrehalose; product: trehalose) [Fang 2008b]; maltopentaosyltrehalose + H2O -> maltopentaose + alpha,alpha'-trehalose [Fang 2008b]; maltosylpentaosyltrehalose + H2O -> trehalose + maltopentaose (93.4% of the activity compared to maltosyltetraosyltrehalose, hydrolyzes glycosyltrehaloses from the side of the reducing end only by cleavage of the alpha-1,4 glucosidic bond adjacent to the alpha-1,1 glucosidic bond to liberate trehalose) [Kato 1996, Kato 1999]; maltosyltetraosyltrehalose + H2O -> trehalose + maltotetraose (hydrolyzes glycosyltrehaloses from the side of the reducing end only by cleavage of the alpha-1,4 glucosidic bond adjacent to the alpha-1,1 glucosidic bond to liberate trehalose) [Kato 1996, Kato 1999]; maltosyltrehalose + H2O -> trehalose + maltose (14.4% of the activity compared to maltosyltetraosyltrehalose, hydrolyzes glycosyltrehaloses from the side of the reducing end only by cleavage of the alpha-1,4 glucosidic bond adjacent to the alpha-1,1 glucosidic bond to liberate trehalose) [Kato 1996, Kato 1999]; maltosyltriosyltrehalose + H2O -> trehalose + maltotriose (91.6% of the activity compared to maltosyltetraosyltrehalose, hydrolyzes glycosyltrehaloses from the side of the reducing end only by cleavage of the alpha-1,4 glucosidic bond adjacent to the alpha-1,1 glucosidic bond to liberate trehalose) [Kato 1996, Kato 1999]
Substrates and products in Saccharolobus solfataricus: maltooligosyltrehalose + H2O -> trehalose + ? [Fu 2013]; the crystal structure reveals a scheme for substrate recognition that involves two unique interactions: stacking of Tyr325 with the terminal glucose ring of the trehalose moiety and perpendicularly placement of Trp215 to the pyranose rings at the subsites -1 and +1 glucose [Okazaki 2012]; substrate potato starch in combined reaction with trehalose-producing (1->4)-alpha-D-glucan 1-alpha-D-glucosylmutase, MTSase (EC 5.4.99.15), recombinant enzyme [Wu 2018]
Metals and ions in Saccharolobus solfataricus: Na+, K+, Mg2+, Ca2+, and Zn2+ do not activate [Fang 2006]
Activators (+) in Saccharolobus solfataricus: EDTA does not activate. Expression levels of both wild-type and His-tagged MTHases are higher in the absence of IPTG than in the presence of 0.5 mM IPTG induction [Fang 2006]
Inhibitors (-) in Saccharolobus solfataricus: Cu2+ (inhibits at 4 mM) [Fang 2006]; Hg2+ (0.4 and 4 mM strongly inhibit) [Fang 2006]; EDTA, Na+, K+, Mg2+, Ca2+, and Zn2+ do not inhibit [Fang 2006]; CuSO4 [Kato 1996]
KM in Saccharolobus solfataricus: 2.63 mM for maltoheptaose [Fang 2006]; 5.63 mM for maltohexaose [Fang 2006]; 5.66 mM for maltotetraosyl trehalose [Fang 2006]; 5.86 mM for maltopentaose [Fang 2006]; 5.89 mM for maltopentaosyl trehalose [Fang 2006]; 7.22 mM for maltotriosyl trehalose [Fang 2006]; 10.9 mM for maltotetraose [Fang 2006]; 11.1 mM for maltosyl trehalose [Fang 2006]; kinetics of wild-type and mutant enzymes, overview [Fang 2008a]; 2.16 mM for maltohexaose (mutant enzyme F355Y, 60°C, 50 mM citrate phosphate buffer, pH 5, glucose formation) [Fang 2008b]; 2.19 mM for maltoheptaose (mutant enzyme A259S, 60°C, 50 mM citrate phosphate buffer, pH 5, glucose formation) [Fang 2008b]; 2.19 mM for maltoheptaose (mutant enzyme R356K, 60°C, 50 mM citrate phosphate buffer, pH 5, glucose formation) [Fang 2008b]; 2.63 mM for maltoheptaose (wild-type enzyme, 60°C, 50 mM citrate phosphate buffer, pH 5, glucose formation) [Fang 2008b]; 2.81 mM for maltoheptaose (mutant enzyme F355Y, 60°C, 50 mM citrate phosphate buffer, pH 5, glucose formation) [Fang 2008b]; 2.88 mM for maltoheptaose (mutant enzyme Y328F, 60°C, 50 mM citrate phosphate buffer, pH 5, glucose formation) [Fang 2008b]; 3.01 mM for maltohexaose (mutant enzyme Y328F, 60°C, 50 mM citrate phosphate buffer, pH 5, glucose formation) [Fang 2008b]; 3.42 mM for maltohexaose (mutant enzyme R356K, 60°C, 50 mM citrate phosphate buffer, pH 5, glucose formation) [Fang 2008b]; 4.69 mM for maltohexaose (mutant enzyme A259S, 60°C, 50 mM citrate phosphate buffer, pH 5, glucose formation) [Fang 2008b]; 5.03 mM for maltotetraosyltrehalose (mutant enzyme Y328F, 60°C, 50 mM citrate phosphate buffer, pH 5, trehalose formation) [Fang 2008b]; 5.08 mM for maltopentaose (mutant enzyme R356K, 60°C, 50 mM citrate phosphate buffer, pH 5, glucose formation) [Fang 2008b]; 5.26 mM for maltopentaosyltrehalose (mutant enzyme Y328F, 60°C, 50 mM citrate phosphate buffer, pH 5, trehalose formation) [Fang 2008b]; 5.37 mM for maltopentaose (mutant enzyme A259S, 60°C, 50 mM citrate phosphate buffer, pH 5, glucose formation) [Fang 2008b]; 5.63 mM for maltohexaose (wild-type enzyme, 60°C, 50 mM citrate phosphate buffer, pH 5, glucose formation) [Fang 2008b]; 5.66 mM for maltotetraosyltrehalose (wild-type enzyme, 60°C, 50 mM citrate phosphate buffer, pH 5, trehalose formation) [Fang 2008b]; 5.75 mM for maltopentaosyltrehalose (mutant enzyme R356K, 60°C, 50 mM citrate phosphate buffer, pH 5, trehalose formation) [Fang 2008b]; 5.81 mM for maltopentaosyltrehalose (mutant enzyme F355Y, 60°C, 50 mM citrate phosphate buffer, pH 5, trehalose formation) [Fang 2008b]
KM in Saccharolobus solfataricus: 5.82 mM for maltopentaose (mutant enzyme Y328F, 60°C, 50 mM citrate phosphate buffer, pH 5, glucose formation) [Fang 2008b]; 5.86 mM for maltopentaose (wild-type enzyme, 60°C, 50 mM citrate phosphate buffer, pH 5, glucose formation) [Fang 2008b]; 5.89 mM for maltopentaosyltrehalose (wild-type enzyme, 60°C, 50 mM citrate phosphate buffer, pH 5, trehalose formation) [Fang 2008b]; 6.73 mM for maltotetraosyltrehalose (mutant enzyme R356K, 60°C, 50 mM citrate phosphate buffer, pH 5, trehalose formation) [Fang 2008b]; 6.79 mM for maltotetraosyltrehalose (mutant enzyme A259S, 60°C, 50 mM citrate phosphate buffer, pH 5, trehalose formation) [Fang 2008b]; 6.79 mM for maltotetraosyltrehalose (mutant enzyme W218F, 60°C, 50 mM citrate phosphate buffer, pH 5, trehalose formation) [Fang 2008b]; 6.94 mM for maltotetraosyltrehalose (mutant enzyme F355Y, 60°C, 50 mM citrate phosphate buffer, pH 5, trehalose formation) [Fang 2008b]; 7.15 mM for maltopentaosyltrehalose (mutant enzyme A259S, 60°C, 50 mM citrate phosphate buffer, pH 5, trehalose formation) [Fang 2008b]; 7.22 mM for maltotriosyltrehalose (wild-type enzyme, 60°C, 50 mM citrate phosphate buffer, pH 5, trehalose formation) [Fang 2008b]; 7.74 mM for maltopentaose (mutant enzyme F355Y, 60°C, 50 mM citrate phosphate buffer, pH 5, glucose formation) [Fang 2008b]; 7.91 mM for maltotetraosyltrehalose (mutant enzyme W218A, 60°C, 50 mM citrate phosphate buffer, pH 5, trehalose formation) [Fang 2008b]; 8.55 mM for maltotriosyltrehalose (mutant enzyme A259S, 60°C, 50 mM citrate phosphate buffer, pH 5, trehalose formation) [Fang 2008b]; 8.9 mM for maltotriosyltrehalose (mutant enzyme R356K, 60°C, 50 mM citrate phosphate buffer, pH 5, trehalose formation) [Fang 2008b]; 10.9 mM for maltotriosyltrehalose (mutant enzyme Y328F, 60°C, 50 mM citrate phosphate buffer, pH 5, trehalose formation) [Fang 2008b]; 13.6 mM for maltotriosyltrehalose (mutant enzyme F355Y, 60°C, 50 mM citrate phosphate buffer, pH 5, trehalose formation) [Fang 2008b]; 20.5 mM for maltohexaose (mutant enzyme W218A, 60°C, 50 mM citrate phosphate buffer, pH 5, glucose formation) [Fang 2008b]; 23.2 mM for maltohexaose (mutant enzyme W218F, 60°C, 50 mM citrate phosphate buffer, pH 5, glucose formation) [Fang 2008b]; 4.7 mM for maltosylpentaosyltrehalose (pH 5.5, 60°C) [Kato 1996, Kato 1999]; 5.6 mM for maltosyltetraosyltrehalose (pH 5.5, 60°C) [Kato 1996, Kato 1999]; 5.8 mM for maltosyltriosyltrehalose (pH 5.5, 60°C) [Kato 1996, Kato 1999]
KM in Saccharolobus solfataricus: 22.4 mM for maltosyltrehalose (pH 5.5, 60°C) [Kato 1996, Kato 1999]; 4.18 mM for maltooligosyltrehalose (pH 5, 60°C, calculated as the amount of trehalose released from the substrate, mutant enzyme H195A) [Fu 2013]; 5.02 mM for maltooligosyltrehalose (pH 5, 60°C, calculated as the amount of trehalose released from the substrate, mutant enzyme Y155F) [Fu 2013]; 5.22 mM for maltooligosyltrehalose (pH 5, 60°C, calculated as the amount of trehalose released from the substrate, wild-type enzyme) [Fu 2013]; 7.48 mM for maltooligosyltrehalose (pH 5, 60°C, calculated as the amount of trehalose released from the substrate, mutant enzyme E450A) [Fu 2013]; 10.7 mM for maltooligosyltrehalose (pH 5, 60°C, calculated as the amount of trehalose released from the substrate, mutant enzyme R447A) [Fu 2013]; 12.9 mM for maltooligosyltrehalose (pH 5, 60°C, calculated as the amount of trehalose released from the substrate, mutant enzyme D156A) [Fu 2013]; 39.2 mM for maltooligosyltrehalose (pH 5, 60°C, calculated as the amount of trehalose released from the substrate, mutant enzyme Y155A) [Fu 2013]
kcat in Saccharolobus solfataricus: for maltoheptaose [Fang 2006]; 5.49 s-1 for maltotetraose [Fang 2006]; 6.01 s-1 for maltoheptaose [Fang 2006]; 17.7 s-1 for maltopentaose [Fang 2006]; 18.2 s-1 for maltohexaose [Fang 2006]; 193 s-1 for maltosyl trehalose [Fang 2006]; 1030 s-1 for maltotriosyl trehalose [Fang 2006]; 1190 s-1 for maltotetraosyl trehalose [Fang 2006]; 1230 s-1 for maltopentaosyl trehalose [Fang 2006]; 0.36 s-1 for maltohexaose (mutant enzyme W218A, 60°C, 50 mM citrate phosphate buffer, pH 5, glucose formation) [Fang 2008b]; 0.54 s-1 for maltohexaose (mutant enzyme W218F, 60°C, 50 mM citrate phosphate buffer, pH 5, glucose formation) [Fang 2008b]; 5 s-1 for maltoheptaose (mutant enzyme Y328F, 60°C, 50 mM citrate phosphate buffer, pH 5, glucose formation) [Fang 2008b]; 5.49 s-1 for maltoheptaose (mutant enzyme F355Y, 60°C, 50 mM citrate phosphate buffer, pH 5, glucose formation) [Fang 2008b]; 6.01 s-1 for maltoheptaose (wild-type enzyme, 60°C, 50 mM citrate phosphate buffer, pH 5, glucose formation) [Fang 2008b]; 6.49 s-1 for maltoheptaose (mutant enzyme A259S, 60°C, 50 mM citrate phosphate buffer, pH 5, glucose formation) [Fang 2008b]; 6.49 s-1 for maltoheptaose (mutant enzyme R356K, 60°C, 50 mM citrate phosphate buffer, pH 5, glucose formation) [Fang 2008b]; 8.23 s-1 for maltohexaose (mutant enzyme Y328F, 60°C, 50 mM citrate phosphate buffer, pH 5, glucose formation) [Fang 2008b]; 9.5 s-1 for maltohexaose (mutant enzyme F355Y, 60°C, 50 mM citrate phosphate buffer, pH 5, glucose formation) [Fang 2008b]; 12.6 s-1 for maltohexaose (mutant enzyme R356K, 60°C, 50 mM citrate phosphate buffer, pH 5, glucose formation) [Fang 2008b]; 13.5 s-1 for maltohexaose (mutant enzyme A259S, 60°C, 50 mM citrate phosphate buffer, pH 5, glucose formation) [Fang 2008b]; 14.4 s-1 for maltopentaose (mutant enzyme Y328F, 60°C, 50 mM citrate phosphate buffer, pH 5) [Fang 2008b]; 15.5 s-1 for maltopentaose (mutant enzyme R356K, 60°C, 50 mM citrate phosphate buffer, pH 5, glucose formation) [Fang 2008b]; 16 s-1 for maltotetraosyltrehalose (mutant enzyme W218A, 60°C, 50 mM citrate phosphate buffer, pH 5, trehalose formation) [Fang 2008b]; 17.4 s-1 for maltopentaose (mutant enzyme A259S, 60°C, 50 mM citrate phosphate buffer, pH 5, glucose formation) [Fang 2008b]; 17.7 s-1 for maltopentaose (wild-type enzyme, 60°C, 50 mM citrate phosphate buffer, pH 5, glucose formation) [Fang 2008b]; 18.2 s-1 for maltohexaose (wild-type enzyme, 60°C, 50 mM citrate phosphate buffer, pH 5, glucose formation) [Fang 2008b]
kcat in Saccharolobus solfataricus: 19.1 s-1 for maltopentaose (mutant enzyme F355Y, 60°C, 50 mM citrate phosphate buffer, pH 5, glucose formation) [Fang 2008b]; 58.4 s-1 for maltotetraosyltrehalose (mutant enzyme W218F, 60°C, 50 mM citrate phosphate buffer, pH 5, trehalose formation) [Fang 2008b]; 572 s-1 for maltotriosyltrehalose (mutant enzyme R356K, 60°C, 50 mM citrate phosphate buffer, pH 5, trehalose formation) [Fang 2008b]; 627 s-1 for maltotetraosyltrehalose (mutant enzyme R356K, 60°C, 50 mM citrate phosphate buffer, pH 5, trehalose formation) [Fang 2008b]; 634 s-1 for maltotriosyltrehalose (mutant enzyme Y328F, 60°C, 50 mM citrate phosphate buffer, pH 5, trehalose formation) [Fang 2008b]; 654 s-1 for maltotetraosyltrehalose (mutant enzyme Y328F, 60°C, 50 mM citrate phosphate buffer, pH 5, trehalose formation) [Fang 2008b]; 675 s-1 for maltopentaosyltrehalose (mutant enzyme R356K, 60°C, 50 mM citrate phosphate buffer, pH 5, trehalose formation) [Fang 2008b]; 721 s-1 for maltotetraosyltrehalose (mutant enzyme F355Y, 60°C, 50 mM citrate phosphate buffer, pH 5, trehalose formation) [Fang 2008b]; 734 s-1 for maltotriosyltrehalose (mutant enzyme F355Y, 60°C, 50 mM citrate phosphate buffer, pH 5, trehalose formation) [Fang 2008b]; 741 s-1 for maltopentaosyltrehalose (mutant enzyme F355Y, 60°C, 50 mM citrate phosphate buffer, pH 5, trehalose formation) [Fang 2008b]; 760 s-1 for maltopentaosyltrehalose (mutant enzyme Y328F, 60°C, 50 mM citrate phosphate buffer, pH 5, trehalose formation) [Fang 2008b]; 1002 s-1 for maltotriosyltrehalose (mutant enzyme A259S, 60°C, 50 mM citrate phosphate buffer, pH 5, trehalose formation) [Fang 2008b]; 1030 s-1 for maltotriosyltrehalose (wild-type enzyme, 60°C, 50 mM citrate phosphate buffer, pH 5, trehalose formation) [Fang 2008b]; 1106 s-1 for maltotetraosyltrehalose (mutant enzyme A259S, 60°C, 50 mM citrate phosphate buffer, pH 5, trehalose formation) [Fang 2008b]; 1192 s-1 for maltotetraosyltrehalose (wild-type enzyme, 60°C, 50 mM citrate phosphate buffer, pH 5, trehalose formation) [Fang 2008b]; 1226 s-1 for maltopentaosyltrehalose (wild-type enzyme, 60°C, 50 mM citrate phosphate buffer, pH 5, trehalose formation) [Fang 2008b]; 1282 s-1 for maltopentaosyltrehalose (mutant enzyme A259S, 60°C, 50 mM citrate phosphate buffer, pH 5, trehalose formation) [Fang 2008b]; 2.15 s-1 for maltooligosyltrehalose (pH 5, 60°C, calculated as the amount of trehalose released from the substrate, mutant enzyme H195A) [Fu 2013]; 27.8 s-1 for maltooligosyltrehalose (pH 5, 60°C, calculated as the amount of trehalose released from the substrate, mutant enzyme Y155F) [Fu 2013]
kcat in Saccharolobus solfataricus: 44.8 s-1 for maltooligosyltrehalose (pH 5, 60°C, calculated as the amount of trehalose released from the substrate, mutant enzyme Y155A) [Fu 2013]; 303 s-1 for maltooligosyltrehalose (pH 5, 60°C, calculated as the amount of trehalose released from the substrate, mutant enzyme R447A) [Fu 2013]; 608 s-1 for maltooligosyltrehalose (pH 5, 60°C, calculated as the amount of trehalose released from the substrate, mutant enzyme D156A) [Fu 2013]; 947 s-1 for maltooligosyltrehalose (pH 5, 60°C, calculated as the amount of trehalose released from the substrate, wild-type enzyme) [Fu 2013]; 1070 s-1 for maltooligosyltrehalose (pH 5, 60°C, calculated as the amount of trehalose released from the substrate, mutant enzyme E450A) [Fu 2013]
kcat/KM in Saccharolobus solfataricus: 0.51 mM-1 s-1 for maltooligosyltrehalose (pH 5, 60°C, calculated as the amount of trehalose released from the substrate, mutant enzyme H195A) [Fu 2013]; 1.14 mM-1 s-1 for maltooligosyltrehalose (pH 5, 60°C, calculated as the amount of trehalose released from the substrate, mutant enzyme Y155A) [Fu 2013]; 5.54 mM-1 s-1 for maltooligosyltrehalose (pH 5, 60°C, calculated as the amount of trehalose released from the substrate, mutant enzyme Y155F) [Fu 2013]; 28.2 mM-1 s-1 for maltooligosyltrehalose (pH 5, 60°C, calculated as the amount of trehalose released from the substrate, mutant enzyme R447A) [Fu 2013]; 47.3 mM-1 s-1 for maltooligosyltrehalose (pH 5, 60°C, calculated as the amount of trehalose released from the substrate, mutant enzyme D156A) [Fu 2013]; 144 mM-1 s-1 for maltooligosyltrehalose (pH 5, 60°C, calculated as the amount of trehalose released from the substrate, mutant enzyme E450A) [Fu 2013]; 182 mM-1 s-1 for maltooligosyltrehalose (pH 5, 60°C, calculated as the amount of trehalose released from the substrate, wild-type enzyme) [Fu 2013]
Specific activity in Saccharolobus solfataricus: 8-12 µmol/min/mg (wild-type, 12fold purified) [Fang 2006]; 21.1 µmol/min/mg (His-tagged enzyme, crude extract) [Fang 2006]; 67.5 µmol/min/mg (wild-type, crude extract) [Fang 2006]; 310 µmol/min/mg (His-tagged enzyme, 14.7fold purified) [Fang 2006]; 0.1 µmol/min/mg (mutant D380) [Fang 2008a]; 0.74 µmol/min/mg (mutant E286A) [Fang 2008a]; 1.23 µmol/min/mg (mutant D255A) [Fang 2008a]; 5.31 µmol/min/mg (mutant W218A) [Fang 2008a]; 52 µmol/min/mg (mutant W218F) [Fang 2008a]; 472 µmol/min/mg (mutant R356K) [Fang 2008a]; 492 µmol/min/mg (mutant Y328F) [Fang 2008a]; 597 µmol/min/mg (mutant F355Y) [Fang 2008a]; 787 µmol/min/mg (mutant A259S) [Fang 2008a]; 814 µmol/min/mg (wild-type enzyme) [Fang 2008a]; 0.1 µmol/min/mg (D380A MTHase, hydrolysis of maltotetraosyltrehalose at 60°C in 50 mM citrate phosphate buffer, pH 5) [Fang 2008b]; 0.74 µmol/min/mg (E286A MTHase, hydrolysis of maltotetraosyltrehalose at 60°C in 50 mM citrate phosphate buffer, pH 5) [Fang 2008b]; 1.23 µmol/min/mg (D255A MTHase, hydrolysis of maltotetraosyltrehalose at 60°C in 50 mM citrate phosphate buffer, pH 5) [Fang 2008b]; 5.31 µmol/min/mg (W218A MTHase, hydrolysis of maltotetraosyltrehalose at 60°C in 50 mM citrate phosphate buffer, pH 5) [Fang 2008b]; 52 µmol/min/mg (W218F MTHase, hydrolysis of maltotetraosyltrehalose at 60°C in 50 mM citrate phosphate buffer, pH 5) [Fang 2008b]; 472 µmol/min/mg (R356K MTHase, hydrolysis of maltotetraosyltrehalose at 60°C in 50 mM citrate phosphate buffer, pH 5) [Fang 2008b]; 492 µmol/min/mg (Y328F MTHase, hydrolysis of maltotetraosyltrehalose at 60°C in 50 mM citrate phosphate buffer, pH 5) [Fang 2008b]; 597 µmol/min/mg (F355Y MTHase, hydrolysis of maltotetraosyltrehalose at 60°C in 50 mM citrate phosphate buffer, pH 5) [Fang 2008b]; 787 µmol/min/mg (A259S MTHase, hydrolysis of maltotetraosyltrehalose at 60°C in 50 mM citrate phosphate buffer, pH 5) [Fang 2008b]; 814 µmol/min/mg (wild-type MTHase, hydrolysis of maltotetraosyltrehalose at 60°C in 50 mM citrate phosphate buffer, pH 5) [Fang 2008b]
Variants in Saccharolobus solfataricus: A259S (site-directed mutagenesis, the mutant shows increased selectivity ratios, i.e. ratios of the catalytic efficiencies for glucose formation to those for trehalose formation in the hydrolysis of maltooligosaccharides and maltooligosyltrehaloses, respectively) [Fang 2008a]; D255A (site-directed mutagenesis, the mutant shows highly reduced catalytic activity compared to the wild-type MTHase) [Fang 2008a]; D380A (site-directed mutagenesis, the mutant shows highly reduced catalytic activity compared to the wild-type MTHase) [Fang 2008a]; E286A (site-directed mutagenesis, the mutant shows highly reduced catalytic activity compared to the wild-type MTHase) [Fang 2008a]; F355Y (site-directed mutagenesis, the mutant shows increased selectivity ratios, i.e. ratios of the catalytic efficiencies for glucose formation to those for trehalose formation in the hydrolysis of maltooligosaccharides and maltooligosyltrehaloses, respectively) [Fang 2008a]; R356K (site-directed mutagenesis, the mutant shows increased selectivity ratios, i.e. ratios of the catalytic efficiencies for glucose formation to those for trehalose formation in the hydrolysis of maltooligosaccharides and maltooligosyltrehaloses, respectively) [Fang 2008a]; W218A (site-directed mutagenesis, the mutant shows decreased selectivity ratios, i.e. ratios of the catalytic efficiencies for glucose formation to those for trehalose formation in the hydrolysis of maltooligosaccharides and maltooligosyltrehaloses, respectively) [Fang 2008a]; W218F (site-directed mutagenesis, the mutant shows decreased selectivity ratios, i.e. ratios of the catalytic efficiencies for glucose formation to those for trehalose formation in the hydrolysis of maltooligosaccharides and maltooligosyltrehaloses, respectively) [Fang 2008a]; Y328F (site-directed mutagenesis, the mutant shows increased selectivity ratios, i.e. ratios of the catalytic efficiencies for glucose formation to those for trehalose formation in the hydrolysis of maltooligosaccharides and maltooligosyltrehaloses, respectively) [Fang 2008a]; A259S (mutation increases selectivity ratio glucose/trehalose formation) [Fang 2008b]; D255A (0.15% of wild-type activity) [Fang 2008b]; D380A (0.01% of wild-type activity) [Fang 2008b]; E286A (0.09% of wild-type activity) [Fang 2008b]; F355Y (mutation increases selectivity ratio glucose/trehalose formation) [Fang 2008b]; R356K (mutation increases selectivity ratio glucose/trehalose formation) [Fang 2008b]
Variants in Saccharolobus solfataricus: W218A (mutation decreases selectivity ratio glucose/trehalose formation) [Fang 2008b]; W218F (mutation decreases selectivity ratio glucose/trehalose formation) [Fang 2008b]; Y328F (mutation increases selectivity ratio glucose/trehalose formation) [Fang 2008b]; D156A (kcat/Km for maltooligosyltrehalose is 3.8fold lower than wild-type value) [Fu 2013]; E450A (kcat/Km for maltooligosyltrehalose is 1.2fold lower than wild-type value) [Fu 2013]; H195A (kcat/Km for maltooligosyltrehalose is 357fold lower than wild-type value) [Fu 2013]; R447A (kcat/Km for maltooligosyltrehalose is 6.5fold lower than wild-type value) [Fu 2013]; Y155A (kcat/Km for maltooligosyltrehalose is 160fold lower than wild-type value) [Fu 2013]; Y155F (kcat/Km for maltooligosyltrehalose is 33fold lower than wild-type value) [Fu 2013]; D252E (mutant shows 0.03% of enzymatic activity compared to the wild-type) [Okazaki 2012]; D252S (mutant shows 0.6% of enzymatic activity compared to the wild-type) [Okazaki 2012]; E283Q (mutant shows 0.04% of enzymatic activity compared to the wild-type) [Okazaki 2012]
Subunits in Saccharolobus solfataricus: dimer (covalently linked by an intermolecular disulfide bond at residue C298) [Feese 2000]; homodimer (2 * 64000, SDS-PAGE, 2 * 64240, electrospray ionization mass spectrometry, wild-type enzyme) [Fang 2006]; monomer (1 * 66000, SDS-PAGE, His-tagged enzyme) [Fang 2006]; x * 61000, SDS-PAGE [Kato 1996, Kato 1999]; x * 65000, calculated from sequence [Kato 1999]; x * 64790, calculated from sequence [Kobayashi 1996]
Molecular weight in Saccharolobus solfataricus: 64000 Da (2 * 64000, SDS-PAGE, 2 * 64240, electrospray ionization mass spectrometry, wild-type enzyme) [Fang 2006]; 64240 Da (2 * 64000, SDS-PAGE, 2 * 64240, electrospray ionization mass spectrometry, wild-type enzyme) [Fang 2006]; 66000 Da (1 * 66000, SDS-PAGE, His-tagged enzyme) [Fang 2006]; 68700 Da (gel filtration, His-tagged enzyme) [Fang 2006]; 128800 Da (gel filtration, wild-type enzyme) [Fang 2006]; 129000 Da (mass of wild-type and mutant enzymes, BioSep-SEC-S4000 gel filtration column) [Fang 2008b]; 61000 Da (x * 61000, SDS-PAGE) [Kato 1996, Kato 1999]; 65000 Da (x * 65000, calculated from sequence) [Kato 1999]; 64790 Da (x * 64790, calculated from sequence) [Kobayashi 1996]
pH optimum in Saccharolobus solfataricus: 5 [Fang 2006]; 5 (assay at) [Fang 2008a, Fu 2013]; 5 (wild-type, W218A, W218F, A259S, Y328F, F355Y, and R356K MTHases) [Fang 2008b]; 4.5-5.5 [Kato 1996, Kato 1999]; 5.5 (assay at) [Kato 1996]; 5.5 (recombinant enzyme) [Wu 2018]
pH range in Saccharolobus solfataricus: 3.5-11 [Fang 2006]
Temperature optimum in Saccharolobus solfataricus: 85 °C [Fang 2006]; 60 °C (assay at) [Fang 2008a, Kato 1996, Fu 2013]; 85 °C (wild-type, W218A, W218F, A259S, Y328F, F355Y, and R356K MTHases) [Fang 2008b]; 70-85 °C [Kato 1996, Kato 1999]; 60 °C (recombinant enzyme) [Wu 2018]
Temperature range in Saccharolobus solfataricus: 45-85 °C [Fang 2006]
pI in Saccharolobus solfataricus: 4.8 (isoelectric focusing) [Kato 1996, Kato 1999]
pH stability in Saccharolobus solfataricus: 3.5-10 (stable) [Kato 1999]
Thermal stability in Saccharolobus solfataricus: 85 °C (retains all of its activity for 2 h) [Fang 2006]; 80 °C (all enzyme activity retained after 2 hours at 80°C, wild-type, W218A, W218F, A259S, Y328F, F355Y, and R356K MTHases) [Fang 2008b]; 85 °C (6 h, stable) [Kato 1996, Kato 1999]
Crystal structure in Saccharolobus solfataricus: hanging-drop vapor diffusion method, space group determined by precession photography: P3(2)21 or P3(1)21, cell dimensions: a = b = 80.2 A and c 0 281.9 A [Feese 2000]; hanging drop vapor diffusion method at 4°C. The crystal structure of the E283Q mutant enzyme in complex with the substrate, maltotriosyltrehalose is determined to 2.6 A resolution. The structure with maltotriosyltrehalose indicates that the enzyme has at least five substrate binding subsites and that Glu283 is the catalytic acid, and Asp252 is the nucleophile that attacks the C1 carbon in the glycosidic linkage of maltotriosyltrehalose [Okazaki 2012]
Cloning in Saccharolobus solfataricus: pET-15b-deltaH-treZ vector expressed in Escherichia coli BL21-CodonPlus (DE3)-RIL [Fang 2006]; expression of wild-type and mutant enzymes in Escherichia coli [Fang 2008a]; Escherichia coli Rosetta (DE3) with mutated vector pET-15b-deltaH-treZ, Terrific broth, 37°C [Fang 2008b]; expression in Escherichia coli [Kato 1999]; gene treZ, recombinant enzyme expression in Brevibacillus brevis from pET-24a(+)-treZ-fused to pSVN resulting in 170 /g wet cell [Wu 2018]
Purification in Saccharolobus solfataricus: wild-type enzyme purified by heat treatment, nucleic acid precipitation, and ion-exchange chromatography, 12fold. His-tagged MTHase partially purified from the cell-free extract directly by metal chelating chromatography, 14.7fold [Fang 2006]; recombinant wild-type and mutant enzymes from Escherichia coli by anion exchange chromatography and gel filtration [Fang 2008a]; Q-Sepharose anion exchange column chromatography [Fang 2008b]
Application in Saccharolobus solfataricus: trehalose is gaining applications as sweetener component, preservative or stabilizer of food, cosmetics, vaccines, medicines, cells, and organs [Fang 2008b]; synthesis (trehalose production from starch) [Kato 1999]
Names used in Saccharolobus solfataricus: glycosyltrehalose trehalohydrolase [Feese 2000, Okazaki 2012]; Maltooligosyl trehalose trehalohydrolase [Fang 2006]; MTHase [Fang 2006, Fang 2008a, Fang 2008b, Fu 2013, Wu 2018]; maltooligosyltrehalose trehalohydrolase [Fang 2008a, Fang 2008b, Fu 2013]; GTHase [Okazaki 2012]

References:
[Feese 2000] Feese, M.D.; Kato, Y.; Tamada, T.; Kato, M.; Komeda, T.; Miura, Y.; Hirose, M.; Hondo, K.; Kobayashi, K.; Kuroki, R. Crystal structure of glycosyltrehalose trehalohydrolase from the hyperthermophilic archaeum Sulfolobus solfataricus (2000), J. Mol. Biol., 301, 451-464.
[Fang 2006] Fang, T.Y.; Tseng, W.C.; Guo, M.S.; Shih, T.Y.; Hung, X.G. Expression, purification, and characterization of the maltooligosyltrehalose trehalohydrolase from the thermophilic archaeon Sulfolobus solfataricus ATCC 35092 (2006), J. Agric. Food Chem., 54, 7105-7112.
[Fang 2008a] Fang, T.Y.; Tseng, W.C.; Shih, T.Y.; Wang, M.Y. Identification of the essential catalytic residues and selectivity-related residues of maltooligosyltrehalose trehalohydrolase from the thermophilic archaeon Sulfolobus solfataricus ATCC 35092 (2008), J. Agric. Food Chem., 56, 562-533.
[Fang 2008b] Fang, T.Y.; Tseng, W.C.; Shih, T.Y.; Wang, M.Y. Identification of the essential catalytic residues and selectivity-related residues of maltooligosyltrehalose trehalohydrolase from the thermophilic archaeon Sulfolobus solfataricus ATCC 35092 (2008), J. Agric. Food Chem., 56, 5628-5633.
[Kato 1996] Kato, M.; Miura, Y.; Kettoku, M.; Komeda, T.; Iwamatsu, A.; Kobayashi, K. Reaction mechanism of a new glycosyltrehalose-hydrolyzing enzyme isolated from the hyperthermophilic archaeum, Sulfolobus solfataricus KM1 (1996), Biosci. Biotechnol. Biochem., 60, 925-928.
[Kato 1999] Kato, M. Trehalose production with a new enzymatic system from Sulfolobus solfataricus KM1 (1999), J. Mol. Catal. B, 6, 223-233.
[Kobayashi 1996] Kobayashi, K.; Kato, M.; Miura, Y.; Kettoku, M.; Komeda, T.; Iwamatsu, A. Gene cloning and expression of new trehalose-producing enzymes from the hyperthermophilic archaeum Sulfolobus solfataricus KM1 (1996), Biosci. Biotechnol. Biochem., 60, 1882-1885.
[Fu 2013] Fu, C.W.; Wang, Y.P.; Fang, T.Y.; Lin, T.H. Interaction between trehalose and MTHase from Sulfolobus solfataricus studied by theoretical computation and site-directed mutagenesis (2013), PLoS One, 8, e68565.
[Okazaki 2012] Okazaki, N.; Tamada, T.; Feese, M.D.; Kato, M.; Miura, Y.; Komeda, T.; Kobayashi, K.; Kondo, K.; Blaber, M.; Kuroki, R. Substrate recognition mechanism of a glycosyltrehalose trehalohydrolase from Sulfolobus solfataricus KM1 (2012), Protein Sci., 21, 539-552.
[Wu 2018] Wu, S.; Su, L.; Yao, K.; Wu, J.; Wu, D. Heterologous expression of MTSase and MTHase in Brevibacillus brevis and its application (2018), J. Food Sci. Biotechnol., 37, 838-844 .